Triiodothyronine
Oryzias latipes, Comparative Toxicogenomics Database, MeSH D014284

Triiodothyronine results in increased expression of mRNA:
- THRA, THRB (PMID 23112079)

Interactions in context:
- tetrabromobisphenol A inhibits the reaction [Triiodothyronine results in increased expression of THRA mRNA] (PMID 23112079)

Effects on cell and tissue processes:
- Triiodothyronine affects swim bladder inflation, in Air Sacs (PMID 31066087)
